Pathway figure: A model for NRP1-WT and its splice variants signaling in CRC cell dissemination
Paper: N-glycosylation-defective splice variants of neuropilin-1 promote metastasis by activating endosomal signals. Xiuping Huang, et al. Nat Commun. 2019;10:3708. PMC6697747, Fig. 9

Caption: A model for NRP1-WT and its splice variants signaling in CRC cell dissemination. a NRP1-WT associates with Met and β1-integrin receptors and resides on plasma membrane (PM) under basal conditions, and internalizes upon stimulation by HGF followed by rapid degradation, leading to a restricted period of signal generation. b NRP1-∆E4 or NRP1-∆E5 renders Met and β1-integrin co-internalization and constitutively recycles back to the cell surface or the extracellular space under basal conditions. These events result in an increased accumulation of the NRP1 variants/Met/β1-integrin complexes on endosomes, which provides persistent endosomal signals to activate the FAK/p130Cas pathway for promoting cell migration, invasion and metastasis in CRC. These oncogenic activities of NRP1-∆E4 or NRP1-∆E5 are further enhanced by HGF stimulation
